# [methyl coenzyme M reductase]-L-arginine C-5-methyltransferase
EC 2.1.1.379
Class: Transferases > Transferring one-carbon groups > Methyltransferases
Systematic name: S-adenosyl-L-methionine:[methyl coenzyme M reductase]-L-arginine C-5-(S)-methyltransferase
Also called: methanogenesis marker protein 10; Mmp10

## Reaction
2 S-adenosyl-L-methionine + a [methyl coenzyme-M reductase]-L-arginine + reduced acceptor = S-adenosyl-L-homocysteine + L-methionine + 5'-deoxyadenosine + a [methyl coenzyme-M reductase]-(5S)-C-methyl-L-arginine + acceptor

## Reactions in KEGG
2 S-Adenosyl-L-methionine + Protein-L-arginine + Reduced acceptor <=> S-Adenosyl-L-homocysteine + L-Methionine + 5'-Deoxyadenosine + Protein-(5S)-C-methyl-L-arginine + Acceptor (R12788)

## Substrates
S-adenosyl-L-methionine; [methyl coenzyme-M reductase]-L-arginine; reduced acceptor

## Products
S-adenosyl-L-homocysteine; L-methionine; 5'-deoxyadenosine; [methyl coenzyme-M reductase]-(5S)-C-methyl-L-arginine; acceptor

## Comment
The enzyme, present in methanogenic archaea, catalyses a modification of an L-arginine residue at the active site of EC 2.8.4.1, coenzyme-B sulfoethylthiotransferase (better known as methyl-coenzyme M reductase), which catalyses the last and methane-releasing step of methanogenesis. The enzyme is a radical AdoMet (radical SAM) enzyme and contains a [4Fe-4S] cluster and a Coalpha-[alpha-(5-hydroxybenzimidazolyl)]-cobamide cofactor. The methyl group, which is derived from S-adenosyl-L-methionine, is transferred to the cob(I)amide cofactor, forming methylcob(III)amide as an intermediate carrier, before being transferred to the arginine residue.

## Orthologs
[methyl coenzyme M reductase]-L-arginine C-5-methyltransferase (mmp10, K25222)

## History
EC 2.1.1.379 created 2021

## References
Deobald D et al. Identification of a unique Radical SAM methyltransferase required for the sp(3)-C-methylation of an arginine residue of methyl-coenzyme M reductase. Sci Rep 8:7404 (2018) PMID:29743535
Radle MI et al. Methanogenesis marker protein 10 (Mmp10) from Methanosarcina acetivorans is a radical S-adenosylmethionine methylase that unexpectedly requires cobalamin. J Biol Chem 294:11712-11725 (2019) PMID:31113866
Lyu Z et al. Posttranslational Methylation of Arginine in Methyl Coenzyme M Reductase Has a Profound Impact on both Methanogenesis and Growth of Methanococcus maripaludis. J Bacteriol 202:e00654-19 (2020) PMID:31740491
